A compound

Properties:
* Formula: C51H89N2O27R

Pathways:
* Glycosphingolipid biosynthesis - lacto and neolacto series (map00601)
* Metabolic pathways (map01100)

Networks:
* Blood group carbohydrate antigen biosynthesis (nt06035)

Name of this compound: III3Fuc-nLc4Cer
KEGG compound C22478
Also called: Lacto-N-fucopentaosyl III ceramide; LNF III cer; SSEA-1; Gal-beta1->4(Fuc-alpha1->3)GlcNAc-beta1->3Gal-beta1->4Glc-beta1->1'Cer

Comment:
* Same as: G00060

Cross-references:
* PubChem: 497619837
